Text mining of the figure suggests these Homo sapiens genes: ICAM1, CD44, MYD88

Caption: Schematic representation of a possible inflammatory pathway. The toll-like receptor (TLR) ligands identify core and NS3 proteins, and MyD88 transfers the signals to transcription factors, which, in turn, induce cytokine gene expression. Conjunctival fibroblasts increase cell adhesion molecule expression and synthesize nitric oxide (NO) via inducible nitric oxide synthase (iNOS). These stress responses induce apoptosis and cell death.
Paper: Hepatitis C virus core and NS3 antigens induced conjunctival inflammation via toll-like receptor–mediated signaling. Ayilam Ramachandran Rajalakshmy, et al. Mol Vis. 2014;20:1388-1397. PMC4173667, Figure 7
Pathway figure: Schematic representation of a possible inflammatory pathway
